A KEGG ortholog group

Pathways:
- Homologous recombination (map03440)
- Fanconi anemia pathway (map03460)

Functional classification:
- KEGG Orthology (KO) > Brite Hierarchies > Protein families: genetic information processing > DNA repair and recombination proteins
- DNA repair and recombination proteins > Eukaryotic type > DSBR (double strand breaks repair) > HR (homologous recombination) > Other HR factors

Name of this ortholog: structure-specific endonuclease subunit SLX1
KEGG ortholog K15078
Symbol: SLX1
EC: 3.6.1.-

Genes in model organisms:
- Homo sapiens (human): 101060729, 130134321, SLX1A, SLX1B
- Mus musculus (house mouse): Slx1b
- Drosophila melanogaster (fruit fly): slx1
- Caenorhabditis elegans (nematode): slx-1
- Saccharomyces cerevisiae (budding yeast): SLX1
- Arabidopsis thaliana (thale cress): AT2G30350, AT5G43210
- Rattus norvegicus (rat): Slx1b
- Danio rerio (zebrafish): slx1b
- Schizosaccharomyces pombe (fission yeast): slx1
- Oryza sativa japonica (Japanese rice): 4342773, 4351480, 9267637

Cross-references:
- GO: 0033557

References:
- Coulon S et al. Rad22Rad52-dependent repair of ribosomal DNA repeats cleaved by Slx1-Slx4 endonuclease. Mol Biol Cell 17:2081-90 (2006) PMID:16467377
